Curated chemical-gene interactions, Comparative Toxicogenomics Database
Organism: Rattus norvegicus

Interactions in context:
- the compound inhibits the reaction [butralin results in increased expression of ACE mRNA] (PMID 34240313)
- the compound inhibits the reaction [butralin results in increased expression of ACE2 mRNA] (PMID 34240313)
- the compound inhibits the reaction [butralin results in decreased expression of ACSM2 mRNA] (PMID 34240313)
- the compound inhibits the reaction [[Water deficiency co-treated with Diclofenac] results in increased expression of CASP3 protein] (PMID 31042592)
- the compound inhibits the reaction [butralin results in decreased activity of CAT protein] (PMID 34240313)
- the compound inhibits the reaction [[Water deficiency co-treated with Diclofenac] results in decreased activity of CAT protein] (PMID 31042592)
- the compound inhibits the reaction [[Water deficiency co-treated with Diclofenac] results in increased expression of CCL2 protein] (PMID 31042592)
- the compound inhibits the reaction [[Water deficiency co-treated with Diclofenac] results in increased expression of COL3A1 protein] (PMID 31042592)
- the compound inhibits the reaction [[Water deficiency co-treated with Diclofenac] results in decreased expression of CR1L protein] (PMID 31042592)
- [the compound co-treated with Water deficiency co-treated with Diclofenac] results in increased expression of IL10 protein (PMID 31042592)
- the compound inhibits the reaction [[Water deficiency co-treated with Diclofenac] results in increased expression of IL1B protein] (PMID 31042592)
- the compound inhibits the reaction [[Water deficiency co-treated with Diclofenac] results in increased expression of TNF protein] (PMID 31042592)

Effects on cell and tissue processes:
- the compound inhibits the reaction [[butralin affects creatinine metabolic process] which results in increased abundance of Creatinine], in Serum (PMID 34240313)
- the compound inhibits the reaction [[Water deficiency co-treated with Diclofenac] affects creatinine metabolic process], in Serum (PMID 31042592)
- the compound inhibits the reaction [[butralin results in increased detection of oxidative stress] which results in increased abundance of Malondialdehyde], in Kidney (PMID 34240313)
- the compound inhibits the reaction [butralin results in increased DNA catabolic process, endonucleolytic], in Kidney (PMID 34240313)
- the compound inhibits the reaction [[Water deficiency co-treated with Diclofenac] results in decreased glutathione biosynthetic process], in Kidney (PMID 31042592)
- the compound inhibits the reaction [butralin results in decreased glutathione peroxidase activity], in Kidney (PMID 34240313)
- the compound inhibits the reaction [[Water deficiency co-treated with Diclofenac] results in increased lipid catabolic process], in Kidney (PMID 31042592)
- the compound inhibits the reaction [Cisplatin results in increased membrane lipid catabolic process], in Kidney (PMID 12815610)
- the compound inhibits the reaction [[Water deficiency co-treated with Diclofenac] results in increased urate biosynthetic process], in Serum (PMID 31042592)
- the compound inhibits the reaction [[Water deficiency co-treated with Diclofenac] results in increased urea cycle], in Serum (PMID 31042592)

Compound: Gum Arabic (MeSH D006170)
